Pathway figure: INNATE IMMUNE CONTROL OF ALPHAVIRUS INFECTION
Paper: INNATE IMMUNE CONTROL OF ALPHAVIRUS INFECTION. Kathryn S. Carpentier, et al. Curr Opin Virol. ;28:53-60. PMC5835171, F1
Possible Homo sapiens genes, matched automatically to the figure's text: IFITM3, ISG15, IFIT1, OAS3, PARP12, RNASEL, PARP10

Caption: Following infection, multiple host sensors have been shown to respond to alphavirus infection. The alphavirus genome and replicative intermediates can engage Toll-like-receptor 3 (TLR3), TLR7, and the RIG-I-like receptors RIG-I and MDA5. These sensors signal through the downstream adaptor proteins MyD88, TRIF, or MAVS to activate a signaling cascade that results in activation of transcription factors IRF3 and IRF7, which translocate to the nucleus and induce type I IFN. Several C-type lectin receptors (CLRs) have been reported to respond to alphaviruses. DC-SIGN and L-SIGN can enhance alphavirus entry. DCIR responds to alphaviruses by decreasing inflammation, although the signaling pathway by which this occurs is not understood. MBL, a soluble c-type lectin, increases inflammatory mediators in response to alphaviruses. Nod-like receptors are also engaged by alphaviruses, although the activating signal is not known. NLRP3, and likely other NLRs, can be activated during alphavirus infection, driving the formation of an inflammasome composed of NLRP3, ASC, and caspase-1. Activation of caspase-1 by the inflammasome allows for proteolytic cleavage of pro-IL-1β, resulting in secretion of IL-1β.
